leucodelphinidin biosynthesis

Organisms with evidence: Catharanthus roseus, Arabidopsis thaliana, Petunia x hybrida
Source: MetaCyc

Identifier: PWY-5152
Pathway class: Leucoanthocyanidin (flavan-3,4-diols) Biosynthesis
Linked pathways: (+)-dihydrokaempferol -> flavonoid biosynthesis -> leucopelargonidin and leucocyanidin biosynthesis; (2S)-eriodictyol -> luteolin biosynthesis -> leucopelargonidin and leucocyanidin biosynthesis
Expected taxonomic range: Spermatophyta

Reaction steps:
1. (+)-dihydrokaempferol + a reduced [NADPH-hemoprotein reductase] + oxygen => (+)-taxifolin + an oxidized [NADPH-hemoprotein reductase] + H2O + H+ (EC 1.14.14.82; RXN-525)
   enzyme: (+)-dihydrokaempferol 3'-hydroxylase [Catharanthus roseus], encoded by CYP75A8 (Q9ZRY0)
   enzyme: dihydrokaempferol,NADPH:oxygen oxidoreductase (3-hydroxylating) [Arabidopsis thaliana], encoded by CYP75B1 (At5g07990)
   enzyme: flavonoid 3'-hydroxylase, gene not recorded
   enzyme: flavonoid 3'-hydroxylase [Petunia x hybrida], encoded by Ht1
2. (+)-taxifolin + oxygen + a reduced [NADPH-hemoprotein reductase] => (+)-dihydromyricetin + an oxidized [NADPH-hemoprotein reductase] + H2O (EC 1.14.13; RXN-13718)
   enzyme: (+)-taxifolin 5'-hydroxylase [Catharanthus roseus], encoded by CYP75A8 (Q9ZRY0)
3. (2S)-eriodictyol + a reduced [NADPH-hemoprotein reductase] + oxygen => (2S)-dihydrotricetin + an oxidized [NADPH-hemoprotein reductase] + H2O (EC 1.14.13.88; RXN-7921)
   enzyme: eriodictyol,NADPH:oxygen oxidoreductase [Petunia x hybrida], encoded by CYP75A3 (P48419), CYP75A1 (P48418)
4. (2S)-dihydrotricetin + 2-oxoglutarate + oxygen => (+)-dihydromyricetin + succinate + CO2 (EC 1.14.11.9; RXN-7922)
   enzyme: flavanone 3-dioxygenase (flavanone 3beta-hydroxylase), gene not recorded
5. (+)-dihydromyricetin + NADPH + 2 H+ => (2R,3S,4S)-leucodelphinidin + NADP+ (EC 1.1.1.219; RXN-7784)
   enzyme: (+)-dihydromyricetin 4-reductase, gene not recorded (protein dihydroflavonol 4-reductase); inhibited by p-hydroxymercuribenzoate
   follows step 2

Genes (5): CYP75A8, CYP75B1, Ht1, CYP75A3, CYP75A1
